A mathematical model

Component membrane
  values: V = -86.2 millivolt, R = 8.314 joule per mole kelvin, T = 310 kelvin, F = 96.485 coulomb per millimole, Cm = 185 picoF, V_c = 16404 micrometre3, stim_start = 10 millisecond, stim_period = 1000 millisecond, stim_duration = 1 millisecond, stim_amplitude = -52 picoA per picoF
  i_Stim = {stim_amplitude if time - floor(time / stim_period) * stim_period >= stim_start and time - floor(time / stim_period) * stim_period <= stim_start + stim_duration; otherwise 0}
  d(V)/dtime = -(i_K1 + i_to + i_Kr + i_Ks + i_CaL + i_NaK + i_Na + i_b_Na + i_NaCa + i_b_Ca + i_p_K + i_p_Ca + i_Stim)
Component reversal_potentials
  values: P_kna = 0.03
  E_Na = R * T / F * ln(Na_o / Na_i)
  E_K = R * T / F * ln(K_o / K_i)
  E_Ks = R * T / F * ln((K_o + P_kna * Na_o) / (K_i + P_kna * Na_i))
  E_Ca = 0.5 * R * T / F * ln(Ca_o / Ca_i)
Component inward_rectifier_potassium_current
  values: g_K1 = 5.405 nanoS per picoF
  alpha_K1 = 0.1 / (1 + exp(0.06 * (V - E_K - 200)))
  beta_K1 = (3 * exp(0.0002 * (V - E_K + 100)) + 1 * exp(0.1 * (V - E_K - 10))) / (1 + exp((-0.5) * (V - E_K)))
  xK1_inf = alpha_K1 / (alpha_K1 + beta_K1)
  i_K1 = g_K1 * xK1_inf * sqrt(K_o / 5.4) * (V - E_K)
Component rapid_time_dependent_potassium_current
  values: g_Kr = 0.096 nanoS per picoF
  i_Kr = g_Kr * sqrt(K_o / 5.4) * Xr1 * Xr2 * (V - E_K)
Component rapid_time_dependent_potassium_current_Xr1_gate
  values: Xr1 = 0
  xr1_inf = 1 / (1 + exp((-26 - V) / 7))
  alpha_xr1 = 450 / (1 + exp((-45 - V) / 10))
  beta_xr1 = 6 / (1 + exp((V + 30) / 11.5))
  tau_xr1 = 1 * alpha_xr1 * beta_xr1
  d(Xr1)/dtime = (xr1_inf - Xr1) / tau_xr1
Component rapid_time_dependent_potassium_current_Xr2_gate
  values: Xr2 = 1
  xr2_inf = 1 / (1 + exp((V + 88) / 24))
  alpha_xr2 = 3 / (1 + exp((-60 - V) / 20))
  beta_xr2 = 1.12 / (1 + exp((V - 60) / 20))
  tau_xr2 = 1 * alpha_xr2 * beta_xr2
  d(Xr2)/dtime = (xr2_inf - Xr2) / tau_xr2
Component slow_time_dependent_potassium_current
  values: g_Ks = 0.245 nanoS per picoF
  i_Ks = g_Ks * Xs^2 * (V - E_Ks)
Component slow_time_dependent_potassium_current_Xs_gate
  values: Xs = 0
  xs_inf = 1 / (1 + exp((-5 - V) / 14))
  alpha_xs = 1100 / sqrt(1 + exp((-10 - V) / 6))
  beta_xs = 1 / (1 + exp((V - 60) / 20))
  tau_xs = 1 * alpha_xs * beta_xs
  d(Xs)/dtime = (xs_inf - Xs) / tau_xs
Component fast_sodium_current
  values: g_Na = 14.838 nanoS per picoF
  i_Na = g_Na * m^3 * h * j * (V - E_Na)
Component fast_sodium_current_m_gate
  values: m = 0
  m_inf = 1 / (1 + exp((-56.86 - V) / 9.03))^2
  alpha_m = 1 / (1 + exp((-60 - V) / 5))
  beta_m = 0.1 / (1 + exp((V + 35) / 5)) + 0.1 / (1 + exp((V - 50) / 200))
  tau_m = 1 * alpha_m * beta_m
  d(m)/dtime = (m_inf - m) / tau_m
Component fast_sodium_current_h_gate
  values: h = 0.75
  h_inf = 1 / (1 + exp((V + 71.55) / 7.43))^2
  alpha_h = {0.057 * exp((-(V + 80)) / 6.8) if V < -40; otherwise 0}
  beta_h = {2.7 * exp(0.079 * V) + 310000 * exp(0.3485 * V) if V < -40; otherwise 0.77 / (0.13 * (1 + exp((V + 10.66) / (-11.1))))}
  tau_h = 1 / (alpha_h + beta_h)
  d(h)/dtime = (h_inf - h) / tau_h
Component fast_sodium_current_j_gate
  values: j = 0.75
  j_inf = 1 / (1 + exp((V + 71.55) / 7.43))^2
  alpha_j = {((-25428) * exp(0.2444 * V) - 6.948e-06 * exp((-0.04391) * V)) * (V + 37.78) / 1 / (1 + exp(0.311 * (V + 79.23))) if V < -40; otherwise 0}
  beta_j = {0.02424 * exp((-0.01052) * V) / (1 + exp((-0.1378) * (V + 40.14))) if V < -40; otherwise 0.6 * exp(0.057 * V) / (1 + exp((-0.1) * (V + 32)))}
  tau_j = 1 / (alpha_j + beta_j)
  d(j)/dtime = (j_inf - j) / tau_j
Component sodium_background_current
  values: g_bna = 0.00029 nanoS per picoF
  i_b_Na = g_bna * (V - E_Na)
Component L_type_Ca_current
  values: g_CaL = 0.175 litre per farad second
  i_CaL = g_CaL * d * f * fCa * 4 * V * F^2 / (R * T) * (Ca_i * exp(2 * V * F / (R * T)) - 0.341 * Ca_o) / (exp(2 * V * F / (R * T)) - 1)
Component L_type_Ca_current_d_gate
  values: d = 0
  d_inf = 1 / (1 + exp((-5 - V) / 7.5))
  alpha_d = 1.4 / (1 + exp((-35 - V) / 13)) + 0.25
  beta_d = 1.4 / (1 + exp((V + 5) / 5))
  gamma_d = 1 / (1 + exp((50 - V) / 20))
  tau_d = 1 * alpha_d * beta_d + gamma_d
  d(d)/dtime = (d_inf - d) / tau_d
Component L_type_Ca_current_f_gate
  values: f = 1
  f_inf = 1 / (1 + exp((V + 20) / 7))
  tau_f = 1125 * exp((-(V + 27)^2) / 240) + 80 + 165 / (1 + exp((25 - V) / 10))
  d(f)/dtime = (f_inf - f) / tau_f
Component L_type_Ca_current_fCa_gate
  values: fCa = 1
  alpha_fCa = 1 / (1 + (Ca_i / 0.000325)^8)
  beta_fCa = 0.1 / (1 + exp((Ca_i - 0.0005) / 0.0001))
  gama_fCa = 0.2 / (1 + exp((Ca_i - 0.00075) / 0.0008))
  fCa_inf = (alpha_fCa + beta_fCa + gama_fCa + 0.23) / 1.46
  tau_fCa = 2
  d_fCa = (fCa_inf - fCa) / tau_fCa
  d(fCa)/dtime = {0 if fCa_inf > fCa and V > -60; otherwise d_fCa}
Component calcium_background_current
  values: g_bca = 0.000592 nanoS per picoF
  i_b_Ca = g_bca * (V - E_Ca)
Component transient_outward_current
  values: g_to = 0.073 nanoS per picoF
  i_to = g_to * r * s * (V - E_K)
Component transient_outward_current_s_gate
  values: s = 1
  s_inf = 1 / (1 + exp((V + 28) / 5))
  tau_s = 1000 * exp((-(V + 67)^2) / 1000) + 8
  d(s)/dtime = (s_inf - s) / tau_s
Component transient_outward_current_r_gate
  values: r = 0
  r_inf = 1 / (1 + exp((20 - V) / 6))
  tau_r = 9.5 * exp((-(V + 40)^2) / 1800) + 0.8
  d(r)/dtime = (r_inf - r) / tau_r
Component sodium_potassium_pump_current
  values: P_NaK = 1.362 picoA per picoF, K_mk = 1 millimolar, K_mNa = 40 millimolar
  i_NaK = P_NaK * K_o / (K_o + K_mk) * Na_i / (Na_i + K_mNa) / (1 + 0.1245 * exp((-0.1) * V * F / (R * T)) + 0.0353 * exp((-V) * F / (R * T)))
Component sodium_calcium_exchanger_current
  values: K_NaCa = 1000 picoA per picoF, K_sat = 0.1, alpha = 2.5, gamma = 0.35, Km_Ca = 1.38 millimolar, Km_Nai = 87.5 millimolar
  i_NaCa = K_NaCa * (exp(gamma * V * F / (R * T)) * Na_i^3 * Ca_o - exp((gamma - 1) * V * F / (R * T)) * Na_o^3 * Ca_i * alpha) / ((Km_Nai^3 + Na_o^3) * (Km_Ca + Ca_o) * (1 + K_sat * exp((gamma - 1) * V * F / (R * T))))
Component calcium_pump_current
  values: g_pCa = 0.825 picoA per picoF, K_pCa = 0.0005 millimolar
  i_p_Ca = g_pCa * Ca_i / (Ca_i + K_pCa)
Component potassium_pump_current
  values: g_pK = 0.0146 nanoS per picoF
  i_p_K = g_pK * (V - E_K) / (1 + exp((25 - V) / 5.98))
Component calcium_dynamics
  values: Ca_i = 0.0002 millimolar, Ca_o = 2 millimolar, Ca_SR = 0.2 millimolar, g = 1, tau_g = 2 millisecond, a_rel = 0.016464 millimolar per millisecond, b_rel = 0.25 millimolar, c_rel = 0.008232 millimolar per millisecond, K_up = 0.00025 millimolar, V_leak = 8e-05 per millisecond, Vmax_up = 0.000425 millimolar per millisecond, Buf_c = 0.15 millimolar, K_buf_c = 0.001 millimolar, Buf_sr = 10 millimolar, K_buf_sr = 0.3 millimolar, V_sr = 1094 micrometre3
  i_rel = (a_rel * Ca_SR^2 / (b_rel^2 + Ca_SR^2) + c_rel) * d * g
  i_up = Vmax_up / (1 + K_up^2 / Ca_i^2)
  i_leak = V_leak * (Ca_SR - Ca_i)
  g_inf = {1 / (1 + (Ca_i / 0.00035)^6) if Ca_i < 0.00035; otherwise 1 / (1 + (Ca_i / 0.00035)^16)}
  d_g = (g_inf - g) / tau_g
  d(g)/dtime = {0 if g_inf > g and V > -60; otherwise d_g}
  ddt_Ca_i_total = (-(i_CaL + i_b_Ca + i_p_Ca - 2 * i_NaCa)) / (2 * V_c * F) * Cm + i_leak - i_up + i_rel
  ddt_Ca_sr_total = V_c / V_sr * (i_up - (i_rel + i_leak))
  f_JCa_i_free = 1 / (1 + Buf_c * K_buf_c / (Ca_i + K_buf_c)^2)
  f_JCa_sr_free = 1 / (1 + Buf_sr * K_buf_sr / (Ca_SR + K_buf_sr)^2)
  d(Ca_i)/dtime = ddt_Ca_i_total * f_JCa_i_free
  d(Ca_SR)/dtime = ddt_Ca_sr_total * f_JCa_sr_free
Component sodium_dynamics
  values: Na_i = 11.6 millimolar, Na_o = 140 millimolar
  d(Na_i)/dtime = (-(i_Na + i_b_Na + 3 * i_NaK + 3 * i_NaCa)) * Cm / (V_c * F)
Component potassium_dynamics
  values: K_i = 138.3 millimolar, K_o = 5.4 millimolar
  d(K_i)/dtime = (-(i_K1 + i_to + i_Kr + i_Ks + i_p_K + i_Stim - 2 * i_NaK)) * Cm / (V_c * F)

This is A Model For Human Ventricular Tissue (CellML model, repository ModelEngineering/ExplorerSB).

Publication: PMID 14656705

This variant of the model was created by Penny Noble of Oxford University, and represents the parameters given for the endocardial cell variant in Ten Tusscher et al. 2004. A stimulus protocol component has been added to the model to allow simulation of trains of action potentials. This file is known to run in OpenCell and COR to recreate the published results. The units have been checked and they are consistent.
ABSTRACT: The experimental and clinical possibilities for studying cardiac arrhythmias in human ventricular myocardium are very limited. Therefore, the use of alternative methods such as computer simulations is of great importance. In this article we introduce a mathematical model of the action potential of human ventricular cells that, while including a high level of electrophysiological detail, is computationally cost-effective enough to be applied in large-scale spatial simulations for the study of reentrant arrhythmias. The model is based on recent experimental data on most of the major ionic currents: the fast sodium, L-type calcium, transient outward, rapid and slow delayed rectifier, and inward rectifier currents. The model includes a basic calcium dynamics, allowing for the realistic modeling of calcium transients, calcium current inactivation, and the contraction staircase. We are able to reproduce human epicardial, endocardial, and M cell action potentials and show that differences can be explained by differences in the transient outward and slow delayed rectifier currents. Our model reproduces the experimentally observed data on action potential duration restitution, which is an important characteristic for reentrant arrhythmias. The conduction velocity restitution of our model is broader than in other models and agrees better with available data. Finally, we model the dynamics of spiral wave rotation in a two-dimensional sheet of human ventricular tissue and show that the spiral wave follows a complex meandering pattern and has a period of 265 ms. We conclude that the proposed model reproduces a variety of electrophysiological behaviors and provides a basis for studies of reentrant arrhythmias in human ventricular tissue.
The original paper reference is cited below:
A model for human ventricular tissue, K.H.W.J. ten Tusscher, D. Noble, P.J. Noble, and A.V. Panfilov, 2004, American Journal of Physiology , 286, H1573-H1589. PubMed ID: 14656705